Curated chemical-gene interactions, Comparative Toxicogenomics Database (part 59 of 72)
Organism: Homo sapiens

- [Air Pollutants results in increased abundance of the compound] which results in increased expression of TMEM68 mRNA (PMID 38156290)
- [Air Pollutants results in increased abundance of the compound] which results in decreased expression of TMEM69 mRNA (PMID 37586242)
- [Air Pollutants results in increased abundance of the compound] which results in decreased expression of TMEM70 mRNA (PMID 37586242)
- [Air Pollutants results in increased abundance of the compound] which results in decreased expression of TMEM71 mRNA (PMID 37586242)
- [[Gasoline co-treated with Ethanol] results in increased abundance of [the compound co-treated with Polycyclic Aromatic Hydrocarbons]] which results in increased expression of TMEM79 mRNA (PMID 29432896)
- [Gasoline results in increased abundance of [the compound co-treated with Polycyclic Aromatic Hydrocarbons]] which results in increased expression of TMEM79 mRNA (PMID 29432896)
- [Air Pollutants results in increased abundance of the compound] which results in decreased expression of TMEM80 mRNA (PMID 38156290)
- [Air Pollutants results in increased abundance of the compound] which results in increased expression of TMEM87B mRNA (PMID 38156290)
- [Air Pollutants results in increased abundance of the compound] which results in increased expression of TMEM91 mRNA (PMID 37586242)
- 2-methyl-2H-pyrazole-3-carboxylic acid (2-methyl-4-o-tolylazophenyl)amide inhibits the reaction [the compound results in increased expression of TMEM98 mRNA] (PMID 28655636)
- [Air Pollutants results in increased abundance of the compound] which results in decreased expression of TMEM98 mRNA (PMID 37586242)
- [Air Pollutants results in increased abundance of the compound] which results in increased expression of TMEM9B-AS1 mRNA (PMID 38156290)
- [Air Pollutants results in increased abundance of the compound] which results in decreased expression of TMOD2 mRNA (PMID 38156290)
- [Vehicle Emissions results in increased abundance of the compound] which results in increased expression of TMPRSS13 mRNA (PMID 36877189)
- [Air Pollutants results in increased abundance of the compound] which results in increased expression of TMPRSS4 mRNA (PMID 37586242)
- [Air Pollutants results in increased abundance of the compound] which results in decreased expression of TMSB10 mRNA (PMID 38156290)
- [Air Pollutants results in increased abundance of the compound] which results in decreased expression of TMSB15A mRNA (PMID 37586242)
- [Air Pollutants results in increased abundance of the compound] which results in decreased expression of TMSB15B mRNA (PMID 37586242)
- [Air Pollutants results in increased abundance of the compound] which results in decreased expression of TMSB4X mRNA (PMID 38156290, 38200189)
- [Air Pollutants results in increased abundance of the compound analog] which results in decreased expression of TMT1A mRNA (PMID 38156290)
- [Air Pollutants results in increased abundance of the compound] which results in decreased expression of TMT1A mRNA (PMID 38156290)
- [Air Pollutants results in increased abundance of the compound] which results in decreased expression of TMTC1 mRNA (PMID 37586242)
- [Air Pollutants results in increased abundance of the compound] which results in decreased expression of TMTC2 mRNA (PMID 37586242)
- [Air Pollutants results in increased abundance of the compound] which results in increased expression of TMTC2 mRNA (PMID 38156290)
- [Air Pollutants results in increased abundance of the compound] which results in decreased expression of TMTC3 mRNA (PMID 37586242)
- [Air Pollutants results in increased abundance of the compound] which results in increased expression of TMUB1 mRNA (PMID 34015297)
- [[Gasoline co-treated with isobutyl alcohol] results in increased abundance of [the compound co-treated with Polycyclic Aromatic Hydrocarbons]] which results in decreased expression of TMUB2 mRNA (PMID 29432896)
- [Vehicle Emissions results in increased abundance of the compound] which results in increased expression of TMUB2 mRNA (PMID 36877189)
- [Air Pollutants results in increased abundance of the compound] which results in decreased expression of TMX1 mRNA (PMID 37586242)
- [Air Pollutants results in increased abundance of the compound] which results in decreased expression of TMX3 mRNA (PMID 37586242)
- [Air Pollutants results in increased abundance of the compound] which results in increased expression of TNC mRNA (PMID 38156290)
- [[Gasoline co-treated with 1-Butanol] results in increased abundance of [the compound co-treated with Polycyclic Aromatic Hydrocarbons]] which results in increased expression of TNC mRNA (PMID 29432896)
- [[Gasoline co-treated with isobutyl alcohol] results in increased abundance of [the compound co-treated with Polycyclic Aromatic Hydrocarbons]] which results in increased expression of TNC mRNA (PMID 29432896)
- [Gasoline results in increased abundance of [the compound co-treated with Polycyclic Aromatic Hydrocarbons]] which results in increased expression of TNC mRNA (PMID 29432896)
- 1,2-bis(2-aminophenoxy)ethane N,N,N',N'-tetraacetic acid acetoxymethyl ester inhibits the reaction [the compound results in increased secretion of TNF protein] (PMID 15613243)
- 2-methyl-2H-pyrazole-3-carboxylic acid (2-methyl-4-o-tolylazophenyl)amide inhibits the reaction [the compound results in decreased expression of TNF mRNA] (PMID 28655636)
- 2-methyl-2H-pyrazole-3-carboxylic acid (2-methyl-4-o-tolylazophenyl)amide inhibits the reaction [the compound results in increased expression of TNF mRNA] (PMID 29753051)
- 3-(4-methylphenylsulfonyl)-2-propenenitrile inhibits the reaction [the compound results in increased expression of TNF mRNA] (PMID 29753051)
- 3-(4-methylphenylsulfonyl)-2-propenenitrile inhibits the reaction [the compound results in increased expression of TNF protein] (PMID 39189708)
- 3-methyladenine inhibits the reaction [the compound results in increased secretion of TNF protein] (PMID 29781141)
- Acetylcysteine inhibits the reaction [the compound results in increased expression of TNF mRNA] (PMID 24224404, 29753051, 32687961)
- Acetylcysteine inhibits the reaction [the compound results in increased expression of TNF protein] (PMID 24224404)
- Acetylcysteine inhibits the reaction [the compound results in increased secretion of TNF protein] (PMID 32620109)
- [Air Pollutants results in increased abundance of [Carbon co-treated with the compound]] which results in increased secretion of TNF protein (PMID 31268311)
- [Air Pollutants results in increased abundance of [the compound co-treated with Carbon co-treated with Sulfur Dioxide co-treated with Nitrogen Oxides co-treated with Carbon Monoxide]] which results in increased secretion of TNF protein (PMID 31268311)
- [Air Pollutants results in increased abundance of [the compound co-treated with Carbon co-treated with Sulfur Dioxide co-treated with Nitrogen Oxides]] which results in increased secretion of TNF protein (PMID 31268311)
- [Air Pollutants results in increased abundance of the compound] which results in decreased expression of TNF protein (PMID 33007542)
- [Air Pollutants results in increased abundance of the compound] which results in decreased secretion of TNF protein (PMID 26382838)
- [Air Pollutants results in increased abundance of the compound] which results in increased expression of TNF mRNA (PMID 26382838, 38698414, 38729454)
- [Air Pollutants results in increased abundance of the compound] which results in increased expression of TNF protein (PMID 35795853)
- [Air Pollutants results in increased abundance of the compound] which results in increased secretion of TNF protein (PMID 30278417, 38698414, 38729454)
- alpha-naphthoflavone inhibits the reaction [the compound results in increased expression of TNF mRNA] (PMID 20801209)
- Atorvastatin inhibits the reaction [the compound results in increased expression of TNF mRNA] (PMID 19482827)
- Atorvastatin inhibits the reaction [the compound results in increased expression of TNF protein] (PMID 19482827)
- caffeic acid phenethyl ester inhibits the reaction [the compound results in increased expression of TNF mRNA] (PMID 24224404)
- caffeic acid phenethyl ester inhibits the reaction [the compound results in increased expression of TNF protein] (PMID 24224404)
- chebulic acid inhibits the reaction [the compound results in increased expression of TNF mRNA] (PMID 28724416)
- chelex inhibits the reaction [the compound results in increased secretion of TNF protein] (PMID 39189708)
- CU-CPT22 inhibits the reaction [the compound results in increased expression of TNF mRNA] (PMID 39189708)
- CU-CPT22 inhibits the reaction [the compound results in increased expression of TNF protein] (PMID 39189708)
- Deferoxamine inhibits the reaction [the compound results in increased expression of TNF mRNA] (PMID 20801209)
- Deferoxamine inhibits the reaction [the compound results in increased secretion of TNF protein] (PMID 39189708)
- dieckol inhibits the reaction [the compound results in increased expression of TNF protein] (PMID 33164846)
- ethyl 6-(N-(2-chloro-4-fluorophenyl)sulfamoyl)cyclohex-1-ene-1-carboxylate inhibits the reaction [the compound results in increased expression of TNF mRNA] (PMID 39189708)
- Fluticasone inhibits the reaction [the compound results in increased expression of TNF mRNA] (PMID 31822346)
- Fluticasone inhibits the reaction [the compound results in increased secretion of TNF protein] (PMID 31822346)
- [Lipopolysaccharides co-treated with the compound] results in decreased expression of TNF protein (PMID 22345648)
- MK 2206 inhibits the reaction [the compound results in increased expression of TNF mRNA] (PMID 32687961)
- necrostatin-1 inhibits the reaction [the compound results in increased expression of TNF mRNA] (PMID 35247514)
- necrostatin-1 inhibits the reaction [the compound results in increased secretion of TNF protein] (PMID 35247514)
- [the compound analog co-treated with Dermatophagoides pteronyssinus antigen p 1] results in increased expression of TNF mRNA (PMID 10919993)
- [the compound analog co-treated with Dermatophagoides pteronyssinus antigen p 1] results in increased secretion of TNF protein (PMID 10919993)
- Polydeoxyribonucleotides inhibits the reaction [the compound results in increased secretion of TNF protein] (PMID 32985769)
- Polymyxin B inhibits the reaction [the compound results in increased secretion of TNF protein] (PMID 18406506)
- [Polystyrenes results in increased abundance of the compound] which results in increased expression of TNF mRNA (PMID 31756791)
- Resveratrol inhibits the reaction [the compound results in increased secretion of TNF protein] (PMID 29781141)
- Rotenone inhibits the reaction [the compound results in increased expression of TNF mRNA] (PMID 28724416)
- salvianolic acid B inhibits the reaction [[Air Pollutants results in increased abundance of the compound] which results in increased expression of TNF protein] (PMID 35795853)
- ST2825 inhibits the reaction [[Air Pollutants results in increased abundance of the compound] which results in increased expression of TNF protein] (PMID 35795853)
- sulforaphane inhibits the reaction [[Tobacco Smoke Pollution co-treated with the compound] results in increased expression of TNF mRNA] (PMID 32387680)
- sulforaphane metabolite inhibits the reaction [[Tobacco Smoke Pollution co-treated with the compound] results in increased expression of TNF mRNA] (PMID 32387680)
- TNF protein inhibits the reaction [Fluticasone inhibits the reaction [the compound results in increased secretion of TNF protein]] (PMID 31822346)
- [Tobacco Smoke Pollution co-treated with the compound] results in increased expression of TNF mRNA (PMID 32387680)
- [Vehicle Emissions results in increased abundance of the compound] which results in increased expression of TNF mRNA (PMID 28013216, 29716632)
- Verapamil inhibits the reaction [the compound results in increased secretion of TNF protein] (PMID 15613243)
- [Gasoline results in increased abundance of [the compound co-treated with Polycyclic Aromatic Hydrocarbons]] which results in increased expression of TNFAIP1 mRNA (PMID 29432896)
- [Air Pollutants results in increased abundance of the compound analog] which results in increased expression of TNFAIP2 mRNA (PMID 38156290)
- [Air Pollutants results in increased abundance of the compound] which results in decreased expression of TNFAIP2 mRNA (PMID 38156290)
- [Air Pollutants results in increased abundance of the compound] which results in increased expression of TNFAIP2 mRNA (PMID 37586242)
- [Air Pollutants results in increased abundance of the compound analog] which results in increased expression of TNFAIP3 mRNA (PMID 38156290)
- [Air Pollutants results in increased abundance of the compound] which results in increased expression of TNFAIP3 mRNA (PMID 26382838, 38156290)
- [[Gasoline co-treated with 1-Butanol] results in increased abundance of [the compound co-treated with Polycyclic Aromatic Hydrocarbons]] which results in increased expression of TNFAIP3 mRNA (PMID 29432896)
- [[Gasoline co-treated with Ethanol] results in increased abundance of [the compound co-treated with Polycyclic Aromatic Hydrocarbons]] which results in increased expression of TNFAIP3 mRNA (PMID 29432896)
- [[Gasoline co-treated with isobutyl alcohol] results in increased abundance of [the compound co-treated with Polycyclic Aromatic Hydrocarbons]] which results in increased expression of TNFAIP3 mRNA (PMID 29432896)
- [Gasoline results in increased abundance of [the compound co-treated with Polycyclic Aromatic Hydrocarbons]] which results in increased expression of TNFAIP3 mRNA (PMID 29432896)
- [Air Pollutants results in increased abundance of the compound analog] which results in increased expression of TNFAIP6 mRNA (PMID 38156290)
- [Air Pollutants results in increased abundance of the compound] which results in decreased expression of TNFAIP6 mRNA (PMID 37586242)
- [Vehicle Emissions results in increased abundance of the compound] which results in increased expression of TNFAIP8 mRNA (PMID 36877189)
- [Air Pollutants results in increased abundance of the compound] which results in decreased expression of TNFAIP8L1 mRNA (PMID 38156290)
- [Air Pollutants results in increased abundance of the compound analog] which results in decreased expression of TNFAIP8L3 mRNA (PMID 38156290)
- [Air Pollutants results in increased abundance of the compound] which results in decreased expression of TNFAIP8L3 mRNA (PMID 38156290)
- [[Gasoline co-treated with 1-Butanol] results in increased abundance of [the compound co-treated with Polycyclic Aromatic Hydrocarbons]] which results in decreased expression of TNFAIP8L3 mRNA (PMID 29432896)
- [[Gasoline co-treated with Ethanol] results in increased abundance of [the compound co-treated with Polycyclic Aromatic Hydrocarbons]] which results in decreased expression of TNFAIP8L3 mRNA (PMID 29432896)
- [[Gasoline co-treated with isobutyl alcohol] results in increased abundance of [the compound co-treated with Polycyclic Aromatic Hydrocarbons]] which results in decreased expression of TNFAIP8L3 mRNA (PMID 29432896)
- [Gasoline results in increased abundance of [the compound co-treated with Polycyclic Aromatic Hydrocarbons]] which results in decreased expression of TNFAIP8L3 mRNA (PMID 29432896)
- [Air Pollutants results in increased abundance of the compound analog] which results in increased expression of TNFRSF10A mRNA (PMID 38156290)
- [Air Pollutants results in increased abundance of the compound] which results in increased expression of TNFRSF10A mRNA (PMID 38156290)
- [Air Pollutants results in increased abundance of the compound analog] which results in increased expression of TNFRSF10A-DT mRNA (PMID 38156290)
- [Air Pollutants results in increased abundance of the compound] which results in increased expression of TNFRSF10A-DT mRNA (PMID 38156290)
- [Air Pollutants results in increased abundance of the compound] which results in increased expression of TNFRSF10B mRNA (PMID 38156290)
- oxidized-L-alpha-1-palmitoyl-2-arachidonoyl-sn-glycero-3-phosphorylcholine promotes the reaction [the compound affects the expression of TNFRSF10B mRNA] (PMID 17655762)
- the compound promotes the reaction [oxidized-L-alpha-1-palmitoyl-2-arachidonoyl-sn-glycero-3-phosphorylcholine affects the expression of TNFRSF10B mRNA] (PMID 17655762)
- [Polystyrenes results in increased abundance of the compound] which results in increased expression of TNFRSF10B protein (PMID 31756791)
- [Air Pollutants results in increased abundance of the compound] which results in decreased expression of TNFRSF11B mRNA (PMID 37586242)
- [Air Pollutants results in increased abundance of the compound analog] which results in increased expression of TNFRSF12A mRNA (PMID 38156290)
- [Air Pollutants results in increased abundance of the compound] which results in decreased expression of TNFRSF12A mRNA (PMID 37586242)
- [Air Pollutants results in increased abundance of the compound] which results in increased expression of TNFRSF12A mRNA (PMID 38156290)
- [Air Pollutants results in increased abundance of the compound] which results in increased expression of TNFRSF13C mRNA (PMID 38156290)
- [[Gasoline co-treated with Ethanol] results in increased abundance of [the compound co-treated with Polycyclic Aromatic Hydrocarbons]] which results in increased expression of TNFRSF1A mRNA (PMID 29432896)
- [Air Pollutants results in increased abundance of the compound] which results in decreased expression of TNFRSF21 mRNA (PMID 38156290)
- [[Gasoline co-treated with 1-Butanol] results in increased abundance of [the compound co-treated with Polycyclic Aromatic Hydrocarbons]] which results in increased expression of TNFRSF6B mRNA (PMID 29432896)
- [[Gasoline co-treated with Ethanol] results in increased abundance of [the compound co-treated with Polycyclic Aromatic Hydrocarbons]] which results in increased expression of TNFRSF6B mRNA (PMID 29432896)
- [Gasoline results in increased abundance of [the compound co-treated with Polycyclic Aromatic Hydrocarbons]] which results in increased expression of TNFRSF6B mRNA (PMID 29432896)
- [Air Pollutants results in increased abundance of the compound analog] which results in decreased expression of TNFSF10 mRNA (PMID 38156290)
- [Air Pollutants results in increased abundance of the compound] which results in decreased expression of TNFSF10 mRNA (PMID 38156290)
- [Air Pollutants results in increased abundance of the compound] which results in decreased expression of TNFSF12 mRNA (PMID 38156290)
- 2-methyl-2H-pyrazole-3-carboxylic acid (2-methyl-4-o-tolylazophenyl)amide inhibits the reaction [the compound results in decreased expression of TNFSF14 mRNA] (PMID 28655636)
- Acetylcysteine inhibits the reaction [the compound results in increased expression of TNFSF4 mRNA] (PMID 20974985)
- [Air Pollutants results in increased abundance of the compound] which results in decreased expression of TNFSF4 mRNA (PMID 37586242)
- TSLP protein affects the reaction [the compound results in increased expression of TNFSF4 mRNA] (PMID 20974985)
- [Air Pollutants results in increased abundance of the compound] which results in decreased expression of TNFSF9 mRNA (PMID 38200189)
- [Air Pollutants results in increased abundance of the compound] which results in increased expression of TNFSF9 mRNA (PMID 38156290)
- [Vehicle Emissions results in increased abundance of the compound] which results in increased expression of TNIK mRNA (PMID 36877189)
- 2-methyl-2H-pyrazole-3-carboxylic acid (2-methyl-4-o-tolylazophenyl)amide inhibits the reaction [the compound results in increased expression of TNIP1 mRNA] (PMID 28655636)
- [Air Pollutants results in increased abundance of the compound analog] which results in decreased expression of TNK2 mRNA (PMID 38156290)
- [Air Pollutants results in increased abundance of the compound] which results in decreased expression of TNK2 mRNA (PMID 38156290)
- [Air Pollutants results in increased abundance of the compound] which results in increased expression of TNK2 mRNA (PMID 37586242)
- [Air Pollutants results in increased abundance of the compound] which results in decreased expression of TNKS1BP1 mRNA (PMID 38156290)
- [Vehicle Emissions results in increased abundance of the compound] which results in increased expression of TNKS1BP1 mRNA (PMID 36877189)
- [Air Pollutants results in increased abundance of the compound analog] which results in decreased expression of TNNC1 mRNA (PMID 38156290)
- [Air Pollutants results in increased abundance of the compound] which results in decreased expression of TNNC1 mRNA (PMID 38156290)
- [Air Pollutants results in increased abundance of the compound analog] which results in decreased expression of TNNI2 mRNA (PMID 38156290)
- [Air Pollutants results in increased abundance of the compound] which results in decreased expression of TNNI2 mRNA (PMID 38156290)
- [[Gasoline co-treated with Ethanol] results in increased abundance of [the compound co-treated with Polycyclic Aromatic Hydrocarbons]] which results in increased expression of TNNI2 mRNA (PMID 29432896)
- [Vehicle Emissions results in increased abundance of the compound] which results in decreased expression of TNNI2 mRNA (PMID 38156290)
- [Air Pollutants results in increased abundance of the compound] which results in decreased expression of TNNT1 mRNA (PMID 38156290)
- [Air Pollutants results in increased abundance of the compound] which results in increased expression of TNP1 mRNA (PMID 37586242)
- [Air Pollutants results in increased abundance of the compound] which results in decreased expression of TNPO1 mRNA (PMID 37586242)
- [Vehicle Emissions results in increased abundance of the compound] which results in increased expression of TNPO2 mRNA (PMID 36877189)
- [Air Pollutants results in increased abundance of the compound] which results in increased expression of TNRC18 mRNA (PMID 37586242)
- [Air Pollutants results in increased abundance of the compound analog] which results in decreased expression of TNS1 mRNA (PMID 38156290)
- [Air Pollutants results in increased abundance of the compound] which results in decreased expression of TNS1 mRNA (PMID 38156290)
- [Air Pollutants results in increased abundance of the compound analog] which results in decreased expression of TNS2 mRNA (PMID 38156290)
- [Air Pollutants results in increased abundance of the compound] which results in decreased expression of TNS2 mRNA (PMID 38156290)
- [Air Pollutants results in increased abundance of the compound] which results in increased expression of TNS2 mRNA (PMID 37586242)
- [Air Pollutants results in increased abundance of the compound analog] which results in decreased expression of TNS3 mRNA (PMID 38156290)
- [Air Pollutants results in increased abundance of the compound] which results in decreased expression of TNS3 mRNA (PMID 38156290)
- [[Gasoline co-treated with 1-Butanol] results in increased abundance of [the compound co-treated with Polycyclic Aromatic Hydrocarbons]] which results in decreased expression of TNS3 mRNA (PMID 29432896)
- [Air Pollutants results in increased abundance of the compound analog] which results in decreased expression of TNS4 mRNA (PMID 38156290)
- [Air Pollutants results in increased abundance of the compound] which results in decreased expression of TNS4 mRNA (PMID 38156290)
- [Air Pollutants results in increased abundance of the compound] which affects the methylation of TNXB gene (PMID 35835166)
- [Air Pollutants results in increased abundance of the compound] which results in increased expression of TNXB mRNA (PMID 37586242)
- [Air Pollutants results in increased abundance of the compound analog] which results in decreased expression of TOB1 mRNA (PMID 38156290)
- [Air Pollutants results in increased abundance of the compound] which results in decreased expression of TOB1 mRNA (PMID 37586242)
- [Air Pollutants results in increased abundance of the compound] which results in increased expression of TOB1-AS1 mRNA (PMID 37586242)
- [Air Pollutants results in increased abundance of the compound] which results in decreased expression of TOB2 mRNA (PMID 38156290)
- [Air Pollutants results in increased abundance of the compound] which results in decreased expression of TOGARAM1 mRNA (PMID 37586242)
- [Air Pollutants results in increased abundance of the compound] which results in decreased expression of TOM1L1 mRNA (PMID 37586242)
- 2-methyl-2H-pyrazole-3-carboxylic acid (2-methyl-4-o-tolylazophenyl)amide inhibits the reaction [the compound results in increased expression of TOM1L2 mRNA] (PMID 28655636)
- [Air Pollutants results in increased abundance of the compound] which results in decreased expression of TOMM20 mRNA (PMID 37586242)
- [Air Pollutants results in increased abundance of the compound] which results in decreased expression of TOMM34 mRNA (PMID 37586242)
- [Air Pollutants results in increased abundance of the compound] which results in increased expression of TOMM34 mRNA (PMID 38156290)
- [Air Pollutants results in increased abundance of the compound] which results in increased expression of TOMM40 mRNA (PMID 37586242)
- [Vehicle Emissions results in increased abundance of the compound] which results in increased expression of TOMM40 mRNA (PMID 36877189)
- [Air Pollutants results in increased abundance of the compound] which results in decreased expression of TOMM5 mRNA (PMID 37586242)
- [[Gasoline co-treated with Ethanol] results in increased abundance of [the compound co-treated with Polycyclic Aromatic Hydrocarbons]] which results in decreased expression of TOMM6 mRNA (PMID 29432896)
- [[Gasoline co-treated with isobutyl alcohol] results in increased abundance of [the compound co-treated with Polycyclic Aromatic Hydrocarbons]] which results in decreased expression of TOMM6 mRNA (PMID 29432896)
- [Gasoline results in increased abundance of [the compound co-treated with Polycyclic Aromatic Hydrocarbons]] which results in decreased expression of TOMM6 mRNA (PMID 29432896)
- [[Gasoline co-treated with Ethanol] results in increased abundance of [the compound co-treated with Polycyclic Aromatic Hydrocarbons]] which results in decreased expression of TOMM7 mRNA (PMID 29432896)
- [[Gasoline co-treated with isobutyl alcohol] results in increased abundance of [the compound co-treated with Polycyclic Aromatic Hydrocarbons]] which results in decreased expression of TOMM7 mRNA (PMID 29432896)
- [Air Pollutants results in increased abundance of the compound] which results in decreased expression of TOMM70 mRNA (PMID 37586242)
- [Air Pollutants results in increased abundance of the compound analog] which results in decreased expression of TONSL mRNA (PMID 38156290)
- [Air Pollutants results in increased abundance of the compound] which results in decreased expression of TONSL mRNA (PMID 38156290)
- [Air Pollutants results in increased abundance of the compound] which results in decreased expression of TONSL-AS1 mRNA (PMID 38200189)
- [Air Pollutants results in increased abundance of the compound] which results in increased expression of TONSL-AS1 mRNA (PMID 37586242)
- [Air Pollutants results in increased abundance of the compound] which results in decreased expression of TOP2A mRNA (PMID 37586242, 38156290)
- [Air Pollutants results in increased abundance of the compound] which results in decreased expression of TOPBP1 mRNA (PMID 37586242)
- [Air Pollutants results in increased abundance of the compound] which results in decreased expression of TOPORS mRNA (PMID 37586242)
- [[Gasoline co-treated with 1-Butanol] results in increased abundance of [the compound co-treated with Polycyclic Aromatic Hydrocarbons]] which results in increased expression of TOR1A mRNA (PMID 29432896)
- [Air Pollutants results in increased abundance of the compound] which results in decreased expression of TOR1B mRNA (PMID 37586242)
- [Air Pollutants results in increased abundance of the compound] which results in increased expression of TOR4A mRNA (PMID 37586242)
- [Air Pollutants results in increased abundance of the compound] which results in decreased expression of TOX2 mRNA (PMID 37586242)
- [[Gasoline co-treated with Ethanol] results in increased abundance of [the compound co-treated with Polycyclic Aromatic Hydrocarbons]] which results in decreased expression of TOX2 mRNA (PMID 29432896)
- 2-(4-morpholinyl)-8-phenyl-4H-1-benzopyran-4-one inhibits the reaction [the compound results in decreased expression of TP53 protein] (PMID 26942697)
- Acetylcysteine inhibits the reaction [the compound results in decreased expression of TP53 protein] (PMID 26942697)
- [[Air Pollutants results in increased abundance of the compound] which co-treated with Calcimycin] affects the expression of TP53 mRNA (PMID 26419736)
- [Air Pollutants results in increased abundance of the compound] which results in increased expression of TP53 mRNA (PMID 35594815, 36442402, 37586242)
- [Air Pollutants results in increased abundance of the compound] which results in increased methylation of TP53 promoter (PMID 29615218)
- the compound results in decreased phosphorylation of and results in decreased expression of TP53 protein (PMID 25336953)
- TP53 protein polymorphism affects the susceptibility to the compound (PMID 19750108)
- [Vehicle Emissions results in increased abundance of the compound] which results in decreased expression of TP53 mRNA (PMID 36877189)
- [Vehicle Emissions results in increased abundance of the compound] which results in increased expression of TP53 protein (PMID 28013216, 34852269)
- [Air Pollutants results in increased abundance of the compound] which results in decreased expression of TP53AIP1 mRNA (PMID 38200189)
- oxidized-L-alpha-1-palmitoyl-2-arachidonoyl-sn-glycero-3-phosphorylcholine promotes the reaction [the compound affects the expression of TP53BP2 mRNA] (PMID 17655762)

Compound: Particulate Matter (MeSH D052638)
